MNXR200747: reaction in the MetaNetX namespace

Reaction: 3-O-[beta-D-GalNAc-(1->3)-beta-D-GlcNAc-(1->4)-(O-6-P-alpha-D-Man)]-Thr-[protein] + CDP-L-ribitol = CMP + 3-O-[Rib-ol-P-3-beta-D-GalNAc-(1->3)-beta-D-GlcNAc-(1->4)-(O-6-P-alpha-D-Man)]-Thr-[protein]
Not balanced or not checked.
Compounds:
- 3-O-[beta-D-GalNAc-(1->3)-beta-D-GlcNAc-(1->4)-(O-6-P-alpha-D-Man)]-Thr-[protein] (MNXM1090624; rheaG:13309)
- CDP-L-ribitol (MNXM1092685; chebi:57608), C14H23N3O15P2, charge -2, SMILES NC1=NC(=O)N([C@@H]2O[C@H](COP(=O)([O-])OP(=O)([O-])OC[C@@H](O)[C@@H](O)[C@@H](O)CO)[C@@H](O)[C@H]2O)C=C1
- CMP (MNXM1103302; chebi:60377), C9H12N3O8P, charge -2, SMILES NC1=NC(=O)N([C@@H]2O[C@H](COP(=O)([O-])[O-])[C@@H](O)[C@H]2O)C=C1
- 3-O-[Rib-ol-P-3-beta-D-GalNAc-(1->3)-beta-D-GlcNAc-(1->4)-(O-6-P-alpha-D-Man)]-Thr-[protein] (MNXM1563272; rheaG:17480)

The same reaction in each source database:
- Rhea 36551: 3-O-[beta-D-GalNAc-(1->3)-beta-D-GlcNAc-(1->4)-(O-6-P-alpha-D-Man)]-Thr-[protein] + CDP-L-ribitol = 3-O-[Rib-ol-P-3-beta-D-GalNAc-(1->3)-beta-D-GlcNAc-(1->4)-(O-6-P-alpha-D-Man)]-Thr-[protein] + CMP + H(+)
